Pyraclostrobin
KEGG compound C18561

[Properties]
Formula: C19H18ClN3O4
Exact mass: 387.0986
Mol weight: 387.81

[Classification]
Pesticides > Pesticides > Fungicides > Strobilurin fungicides

[Cross-references]
CAS: 175013-18-0
PubChem: 124489235
